22 reactions in ModelSEED biochemistry, ordered through shared intermediates.

1. Glc3Man9NAc2 oligosaccharide glucosidase (rxn17896): H2O + Glc3Man9GlcNAc2 <=> Glc2Man9GlcNAc2 + D-Glucose. EC 3.2.1.106; dG'0 -1.0 +/- 0.5 kcal/mol (eQuilibrator)
2. glycoprotein endo-alpha-1,2-mannosidase (rxn17910): H2O + Glc-Man9-GlcNAcs <=> Glcalpha1-3Man + Glc-Man8-GlcNAcs. EC 3.2.1.130
3. unnamed reaction (rxn42227): H2O + CPD-18077 <=> beta-D-Glucose + Glc2Man9GlcNAc2-proteins. EC 3.2.1.106
4. unnamed reaction (rxn47425): H2O + Glc2Man9GlcNAc2-proteins <=> alpha-D-Glucose + GlcMan9GlcNAc2-proteins
5. unnamed reaction (rxn40509): H2O + GlcMan9GlcNAc2-proteins <=> alpha-D-Glucose + Man9GlcNAc2-proteins. EC 3.2.1.207
6. unnamed reaction (rxn41618): H2O + Man9GlcNAc2-proteins <=> beta-D-Mannose + Man8GlcNAc2-protein-A123B23
7. unnamed reaction (rxn44052): H2O + Man8GlcNAc2-protein-A123B23 <=> beta-D-Mannose + Man7GlcNAc2-protein-A123B2
8. unnamed reaction (rxn45199): H2O + Man7GlcNAc2-protein-A123B2 <=> beta-D-Mannose + Man6-GlcNAc2-protein-A12B2
9. unnamed reaction (rxn47446): H2O + Man6-GlcNAc2-protein-A12B2 <=> beta-D-Mannose + Mannosyl5-N-Glycans
10. unnamed reaction (rxn41631): H2O + Man7GlcNAc2-protein-A123B1 <=> beta-D-Mannose + Man6GlcNAc2-protein-A123
11. unnamed reaction (rxn47694): H2O + Man6GlcNAc2-protein-A123 <=> beta-D-Mannose + Mannosyl5-N-Glycans
12. unnamed reaction (rxn41872): H2O + Man8-GlcNAc2-protein-A123B12 <=> beta-D-Mannose + Man7GlcNAc2-protein-A123B2
13. unnamed reaction (rxn42687): H2O + GlcMan9GlcNAc2-proteins <=> Glcalpha1-3Man + Man8-GlcNAc2-protein-A123B12. EC 3.2.1.130
14. unnamed reaction (rxn43318): H2O + Man8-GlcNAc2-protein-A123B12 <=> beta-D-Mannose + Man7GlcNAc2-protein-A12B12
15. unnamed reaction (rxn47678): H2O + Man7GlcNAc2-protein-A12B12 <=> beta-D-Mannose + Man6-GlcNAc2-protein-A12B2
16. unnamed reaction (rxn42853): H2O + Man8GlcNAc2-protein-A123B13 <=> beta-D-Mannose + Man7GlcNAc2-protein-A123B1
17. unnamed reaction (rxn45146): H2O + Man7GlcNAc2-protein-A123B1 <=> beta-D-Mannose + Man6GlcNAc2-protein-A12B1
18. unnamed reaction (rxn47484): H2O + Man6GlcNAc2-protein-A12B1 <=> beta-D-Mannose + Mannosyl5-N-Glycans
19. unnamed reaction (rxn42895): H2O + Man9GlcNAc2-proteins <=> beta-D-Mannose + Man8GlcNAc2-protein-A123B13. EC 3.2.1.as
20. unnamed reaction (rxn44570): H2O + Man8GlcNAc2-protein-A123B13 <=> beta-D-Mannose + Man7GlcNAc2-protein-A123B3. EC 3.2.1.at
21. unnamed reaction (rxn46428): H2O + Man7GlcNAc2-protein-A123B3 <=> beta-D-Mannose + Man6GlcNAc2-protein-A123
22. unnamed reaction (rxn47475): H2O + Man9GlcNAc2-proteins <=> beta-D-Mannose + Man8-GlcNAc2-protein-A123B12

Name of this MetaCyc pathway: protein N-glycosylation processing phase (plants and animals)
Classes: Protein Glycosylation; Protein Modification; Glycan Biosynthesis; Macromolecule Modification; Glycan Pathways; Carbohydrate Biosynthesis
Contains: protein N-glycosylation processing phase (yeast)